erastin
mouse/rat hybrid cell lines, Comparative Toxicogenomics Database, MeSH C477224

Erastin results in decreased expression of protein:
- FTH1, GPX4, IREB2 (PMID 37315914)

Erastin affects the expression of protein:
- NCOA4 (PMID 37315914)

Erastin results in increased expression of protein:
- NFE2L2 (PMID 37315914)

Interactions in context:
- 3-n-butylphthalide inhibits the reaction [erastin promotes the reaction [FTH1 protein binds to MAP1LC3B protein]] (PMID 37315914)
- 3-n-butylphthalide inhibits the reaction [erastin results in decreased expression of FTH1 protein] (PMID 37315914)
- erastin promotes the reaction [FTH1 protein binds to MAP1LC3B protein] (PMID 37315914)
- 3-n-butylphthalide inhibits the reaction [erastin results in decreased expression of GPX4 protein] (PMID 37315914)
- 3-n-butylphthalide inhibits the reaction [Chloroquine promotes the reaction [erastin results in increased phosphorylation of and results in increased lipidation of MAP1LC3B protein]] (PMID 37315914)
- 3-n-butylphthalide inhibits the reaction [erastin results in increased phosphorylation of and results in increased lipidation of MAP1LC3B protein] (PMID 37315914)
- Chloroquine promotes the reaction [erastin results in increased phosphorylation of and results in increased lipidation of MAP1LC3B protein] (PMID 37315914)
- erastin results in increased phosphorylation of and results in increased lipidation of MAP1LC3B protein (PMID 37315914)
- 3-n-butylphthalide inhibits the reaction [erastin affects the expression of NCOA4 protein] (PMID 37315914)
- 3-n-butylphthalide promotes the reaction [erastin results in increased expression of and results in increased localization of NFE2L2 protein] (PMID 37315914)

Effects on cell and tissue processes:
- 3-n-butylphthalide inhibits the reaction [erastin results in increased iron import into cell], in Mesencephalon, Neural Stem Cells, Cell Line, Tumor, Hybrid Cells (PMID 37315914)
- erastin results in increased iron import into cell, in Mesencephalon, Neural Stem Cells, Cell Line, Tumor, Hybrid Cells (PMID 37315914)
- 3-n-butylphthalide inhibits the reaction [erastin affects mitochondrial membrane organization], in Mesencephalon, Neural Stem Cells, Cell Line, Tumor, Hybrid Cells (PMID 37315914)
- erastin affects mitochondrial membrane organization, in Mesencephalon, Neural Stem Cells, Cell Line, Tumor, Hybrid Cells (PMID 37315914)
- 3-n-butylphthalide inhibits the reaction [erastin results in increased positive regulation of autophagy], in Mesencephalon, Neural Stem Cells, Cell Line, Tumor, Hybrid Cells (PMID 37315914)
- erastin results in increased positive regulation of autophagy, in Mesencephalon, Neural Stem Cells, Cell Line, Tumor, Hybrid Cells (PMID 37315914)
- 3-n-butylphthalide inhibits the reaction [erastin results in increased positive regulation of ferroptosis], in Mesencephalon, Neural Stem Cells, Cell Line, Tumor, Hybrid Cells (PMID 37315914)
- erastin results in increased positive regulation of ferroptosis, in Mesencephalon, Neural Stem Cells, Cell Line, Tumor, Hybrid Cells (PMID 37315914)
- 3-n-butylphthalide inhibits the reaction [erastin results in increased positive regulation of lipid catabolic process], in Mesencephalon, Neural Stem Cells, Cell Line, Tumor, Hybrid Cells (PMID 37315914)
- erastin results in increased positive regulation of lipid catabolic process, in Mesencephalon, Neural Stem Cells, Cell Line, Tumor, Hybrid Cells (PMID 37315914)
- 3-n-butylphthalide inhibits the reaction [erastin results in increased positive regulation of reactive oxygen species biosynthetic process], in Mesencephalon, Neural Stem Cells, Cell Line, Tumor, Hybrid Cells (PMID 37315914)
- erastin results in increased positive regulation of reactive oxygen species biosynthetic process, in Mesencephalon, Neural Stem Cells, Cell Line, Tumor, Hybrid Cells (PMID 37315914)
